Transketolase 1 (tktA, b2935, UniProt P27302); also called TK 1

Organism: Escherichia coli K-12 MG1655
EC: 2.2.1.1
General function: Involved in catalytic activity
Specific function: Sedoheptulose 7-phosphate + D-glyceraldehyde 3-phosphate = D-ribose 5-phosphate + D-xylulose 5-phosphate

Reactions:
Aminofructose 6-phosphate + D-Ribose-5-phosphate <=> Iminoerythrose 4-phosphate + Sedoheptulose 7-phosphate
Xylulose 5-phosphate + D-Ribose-5-phosphate <=> D-Sedoheptulose 7-phosphate + D-Glyceraldehyde 3-phosphate

Metabolites:
beta-D-Fructose 6-phosphate; D-Erythrose 4-phosphate; D-Glyceraldehyde 3-phosphate; D-Ribose-5-phosphate; D-Sedoheptulose 7-phosphate; Fructose 6-phosphate; Xylulose 5-phosphate

Gene Ontology:
Function: catalytic activity; transferase activity; transferase activity, transferring aldehyde or ketonic groups; transketolase activity
Process: metabolic process

References:
PMID 9278503, PMID 16738553, PMID 16397293, PMID 8241274, PMID 2153656, PMID 18723842